LIPT1: pathway-derived functional interactions
Reactome functional interaction network. Organism: Homo sapiens.

LIPT1 acts on [catalysis] DBT, DLAT, DLST, GCSH.